Myd88 (myeloid differentiation primary response gene 88)
Mus musculus, PhosphoSitePlus regulatory sites

Protein type: Adaptor/scaffold
UniProt: P22366

Modified sites with a known effect (2):
- Y58 phosphorylation: AEEMGFEyLEIRELE | domain Death | process: transcription, induced | PMID 35003083
- Y257 phosphorylation: KRLIPIKyKAMKKDF | domain TIR | function: molecular association, regulation | process: cell growth, altered | protein binding: PIK3R1 (induced) | note: required for Akt activation by CpG DNA | PMID 17055754
